H3C15: pathway-derived functional interactions
Reactome functional interaction network. Organism: Homo sapiens.

- H3C15 acts on [activation, same complex, shared input] PRMT6.
- H3C15 acts on [activation] CCNH, CDK7, ERCC2, ERCC3, GTF2H1, GTF2H2, GTF2H3, GTF2H4, GTF2H5, MNAT1, RAG1, RAG2.
- H3C15 acts on [catalysis, shared input] SUMO2, UBE2I.
- H3C15 acts on and is acted on by [activation, catalysis, same complex, same reaction, shared input] POLR2E, POLR2F, POLR2H, POLR2K, POLR2L.
- H3C15 acts on and is acted on by [activation, catalysis, same complex, shared input] HDAC1, SIN3A.
- H3C15 acts on and is acted on by [activation, catalysis] POLR1A, POLR1B, POLR1C, POLR1D, POLR1E, POLR1F, POLR1G, POLR1H, TAF1A, TAF1B, TAF1C, TAF1D, TBP.
- H3C15 acts on and is acted on by [catalysis, same complex, same reaction, shared input] H3-3A, H3C1, H4C1.
- H3C15 acts on and is inhibited (-) by [activation, inhibition, same complex, same reaction, shared input] EGR2.
- H3C15 acts on and is inhibited (-) by [activation, inhibition] HOXB3.
- H3C15 inhibits (-) [inhibition, same complex, same reaction, shared input] KMT2A.
- H3C15 inhibits (-) [inhibition, same complex, shared input] GATA1, KMT2B, PRMT1, SETD1A, ZFPM1.
- H3C15 inhibits (-) and is acted on by [activation, catalysis, inhibition] KDM6B.
- H3C15 inhibits (-) and is acted on by [catalysis, inhibition, same complex, same reaction, shared input] ASH2L, DPY30, EP300, KMT2C, KMT2D, RBBP5, WDR5.
- H3C15 inhibits (-) and is acted on by [catalysis, inhibition, same complex, shared input] KAT2B.
- H3C15 is acted on by [activation, catalysis, same complex, shared input] SIRT1.
- H3C15 is acted on by [activation, same complex] AJUBA.
- H3C15 is acted on by [activation] HOXA1, RB1.
- H3C15 is acted on by [catalysis, same complex, same reaction, shared input] KDM6A, NCOA6, PAGR1, PAXIP1.
- H3C15 is acted on by [catalysis, same complex, shared input] ATF7IP, CHD3, CHD4, DNMT1, DNMT3A, DNMT3B, DNMT3L, EED, EZH2, HDAC2, MBD3, MORC2, MPHOSPH8, MTA1, MTA2, MTA3, PPHLN1, RBBP4, RBBP7, RRP8, SETDB1, SUV39H1, SUZ12, TASOR.
- H3C15 is acted on by [catalysis] ACTB, ACTL6A, ARID1A, ARID1B, ARID4B, BAZ1B, BAZ2A, BCL7A, BCL7B, BCL7C, C19ORF84, DDX21, DEK, DPF1, DPF2, DPF3, EHMT1, EHMT2, ERCC6, JMJD1C, KAT2A, KDM5A, KDM5B, MAPK11, MAPK14, MAPKAPK3, MYBBP1A, MYO1C, PIWIL4, PRDM9, SAP130, SAP18, SAP30, SAP30BP, SAP30L, SF3B1, SMARCA2, SMARCA4, SMARCA5, SMARCB1, SMARCC1, SMARCC2, SMARCD1, SMARCD2, SMARCD3, SMARCE1, SPOCD1, SS18, SS18L1, SUDS3, TTF1.
- H3C15 is functionally linked, without direction, to [activation, inhibition] CDK5, UBTF.
- H3C15 is functionally linked, without direction, to [same complex, same reaction, shared input] CBFB, ESR1, H2AC6, HOXB1, MBD2, MEIS1, NCOA3, ORC1, PBX1, PKNOX1, POLR2A, POLR2B, POLR2C, POLR2D, POLR2G, POLR2I, POLR2J, RUNX1, RXRA.
- H3C15 is functionally linked, without direction, to [same complex, same reaction] RARA, RARG.
- H3C15 is functionally linked, without direction, to [same complex, shared input] AEBP2, AGO1, AGO2, APCS, AR, ATF2, BMI1, BRWD1, CBX2, CBX3, CBX4, CBX5, CBX6, CBX8, CCNC, CDK8, CREBBP, DPPA3, FOS, FOXA1, GATA3, GPS2, HDAC3, JARID2, JUN, KDM1A, KDM4B, KDM4C, MAFB, MED1, MED10, MED12, MED13, MED14, MED16, MED17, MED20, MED23, MED24, MED27, MED30, MED31, MED4, MED6, MED7, MTF2, MTREX, NCOA1, NCOA2, NCOA4, NCOR1, NCOR2, NR5A2, PAX6, PHC1, PHC2, PHC3, PHF1, PHF19, PKN1, POU2F1, PPARG, PPARGC1A, PPARGC1B, RBM7, RING1, RNF2, SCMH1, SIRT6, TBL1X, TBL1XR1, TRIM28, UHRF1, ZCCHC8, ZNF217, ZNF93.
- H3C15 is functionally linked, without direction, to [same complex] CTCF, PCGF2, RARB, YY1.
- H3C15 is functionally linked, without direction, to [same reaction] CNOT6, CNOT9, FOSB, JUND, PIAS2, RAD21, SMC1A, SMC3, STAG1, STAG2, ZNF335.
- H3C15 is functionally linked, without direction, to [shared input] FABP4.